# ZFP36L1
Organism: Homo sapiens
Identifier: Q07352
Protein name: mRNA decay activator protein ZFP36L1

Regulation collected from pathway and interaction resources:
1. AKT1 (RAC-alpha serine/threonine-protein kinase) inhibits ZFP36L1 [PhosphoSite, REACH, Reactome, SIGNOR, SPIKE, iPTMnet, phosphoELM; PMID 15538381, 17030608, 19672455, 22701344, 27708140]
2. MAPKAPK2 (MAP kinase-activated protein kinase 2) inhibits ZFP36L1 [HINT, HPRD, KEGG, PhosphoSite, REACH, RLIMS-P, Reactome, SIGNOR, Sparser, iPTMnet, phosphoELM; PMID 17030608, 18326031, 26280535, 26310847, 27708140]
3. PRKACA (cAMP-dependent protein kinase catalytic subunit alpha) acts on ZFP36L1 [PhosphoSite; PMID 18326031, 26280535, 27708140, 30914800]
4. MAPK14 (Mitogen-activated protein kinase 14) acts on ZFP36L1 [HINT, HPRD, InnateDB, PhosphoPoint, SPIKE; PMID 17030608, 16189514]
5. RPS6KA1 (Ribosomal protein S6 kinase alpha-1) inhibits ZFP36L1 [SIGNOR; PMID 25106868]
6. Signalling regulators without a cited paper, each inhibits ZFP36L1: MAX, MYC [Wang]
7. Signalling regulators without a cited paper, each acts on ZFP36L1: PDK1 [PhosphoSite, phosphoELM]
8. AR (Androgen receptor) regulates transcription of ZFP36L1 [HTRIdb; PMID 20610535]
9. E2F4 (Transcription factor E2F4) induces transcription of ZFP36L1 [DoRothEA-A, HTRIdb, PAZAR, ReMap, RegNetwork, TRED, DoRothEA confidence A; PMID 17531812]
10. FOXP3 (Forkhead box protein P3) regulates transcription of ZFP36L1 [HTRIdb; PMID 20554955]
11. HIF1A (Hypoxia-inducible factor 1-alpha) regulates transcription of ZFP36L1 [HTRIdb; PMID 19828020]
12. MYC (Myc proto-oncogene protein) represses transcription of ZFP36L1 [ARACNe-GTEx, DoRothEA-A, HTRI, HTRIdb, ReMap, RegNetwork, TFactS, TRED, DoRothEA confidence A; PMID 12747840]
13. Phosphorylation at Ser54 by MAPKAPK2 [PhosphoSite, REACH, Reactome, SIGNOR, Sparser; PMID 18326031, 26280535, 27708140]; PRKACA [PhosphoSite]
14. Phosphorylation at Ser92 by MAPKAPK2 [PhosphoSite, REACH, RLIMS-P, Reactome, SIGNOR, Sparser; PMID 18326031, 26280535, 26310847, 27708140]; AKT1 [PhosphoSite, REACH, Reactome, SIGNOR; PMID 15538381, 19672455, 22701344, 27708140]
15. Phosphorylation at Ser203 by MAPKAPK2 [PhosphoSite, REACH, Reactome, SIGNOR, Sparser; PMID 18326031, 26280535, 26310847, 27708140]; AKT1 [PhosphoSite, REACH, Reactome; PMID 22701344]
16. Phosphorylation at Ser334 by PRKACA [PhosphoSite]
17. Binding partners, no direction known: AKT2 [HINT, InnateDB; PMID 15538381, 17030608]; PAFAH1B2 [HPRD, SPIKE; PMID 16169070]

Intercellular roles and location: intracellular